LexA regulon
Bifidobacterium adolescentis ATCC 15703, RegPrecise 3

Biological process: SOS response
Effector: DNA damage
Regulator family: LexA
Regulator locus tag: BAD_1115
Regulog: LexA - Bifidobacteriaceae
Regulator type: Transcription factor
Regulation mode: repressor
Size: 11 genes in 8 operons
Method: comparative genomics reconstruction; positions are relative to the first gene's start codon

Regulated operons:
Operon uvrA-uvrC
  Site: TAGAACACCTGTTCGA at -78 (score 5.6)
  uvrA (BAD_0840): Excinuclease ABC subunit A
  uvrC (BAD_0839): Excinuclease ABC subunit C
Operon uvrB
  Site: TAGAACACATGTTCGA at -87 (score 5.8)
  uvrB (BAD_0676): Excinuclease ABC subunit B
Operon ruvA-ruvB
  Site: TCGAACAGATGTTCTA at -41 (score 5.9)
  ruvA (BAD_0804): Holliday junction DNA helicase RuvA
  ruvB (BAD_0805): Holliday junction DNA helicase RuvB
Operon lexA
  Sites: TCGAACAGCTGTTCTA at -76 (score 5.8); TCGAACGCTTGTTCCA at -60 (score 5); TGGCACATATGTTCGA at -40 (score 5.2); TCGAACAGATGTTTGA at -8 (score 5.7)
  lexA (BAD_1115): SOS-response repressor and protease LexA (EC 3.4.21.88)
Operon lhr
  Site: TCGAACGTATGTACGA at 25 (score 5.5)
  lhr (BAD_1008): Probable ATP-dependent helicase lhr (EC 3.6.1.-)
Operon recA-recX
  Site: TCGAACAGATGTTCGG at -190 (score 5.7)
  recA (BAD_1024): Recombinase A
  recX (BAD_1023): Regulatory protein RecX
Operon dinP1
  Site: TCGAACAGCCGTTCGA at -110 (score 5.7)
  dinP1 (BAD_0522): DNA polymerase IV (EC 2.7.7.7)
Operon rarA
  Site: TCGAACGTGTGTTCGA at -48 (score 5.8)
  rarA (BAD_0585): Recombination factor protein RarA
